Organism: Methylobacterium nodulans (strain LMG 21967 / CNCM I-2342 / ORS 2060)

Sub-pathway: sn-glycerol 3-phosphate from glycerol
Step 1 of 1: Glycerol kinase, gene glpK (Mnod_1239), UniProt B8IKN3, EC 2.7.1.30
  glycerol + ATP = sn-glycerol 3-phosphate + ADP + H(+) [RHEA:21644]
  Regulation: Inhibited by fructose 1,6-bisphosphate (FBP).
  Evidence for the pathway: by sequence model

Pathway: glycerol degradation via glycerol kinase pathway (polyol metabolism) in Methylobacterium nodulans (strain LMG 21967 / CNCM I-2342 / ORS 2060).
